Pathway figure: JAK-STAT Pathway: Impact on Human Disease and Therapeutic Intervention
Paper: The JAK-STAT Pathway: Impact on Human Disease and Therapeutic Intervention. John J. O’Shea, et al. Annu Rev Med. ;66:311-328. PMC5634336, Figure 3

Caption: .
